Pathway figure: Proposed mechanism of apoptosis induction by 3-cloroplumbagin (ChPL) in breast cancer cells
Paper: 3-Chloroplumbagin Induces Cell Death in Breast Cancer Cells Through MAPK-Mediated Mcl-1 Inhibition. Anna Kawiak, et al. Front Pharmacol. 2019;10:784. PMC6675870, Figure 6
Candidate Homo sapiens genes, from OCR of the figure and alias matching: CASP2, CASP6, CASP3, CASP4, CASP5, BAK1, MAP2K2, CASP1, CASP8, CASP9, CASP10, CASP7, MAP2K1, BCL2, CASP12, BAX, MCL1, MAPK3, CASP14, MAPK1

Caption: The proposed mechanism of apoptosis induction by 3-cloroplumbagin (ChPL) in breast cancer cells. ChPL inhibits MAP kinase signaling and induces apoptosis through the activation of the mitochondria-mediated pathway, involving the downregulation of anti-apoptotic proteins Mcl-1 and Bcl-2 and upregulation of pro-apoptotic Bcl-2 family proteins.
